Palonosetron
organism not stated, Comparative Toxicogenomics Database, MeSH D000077924

Interactions in context:
- Palonosetron binds to and results in increased activity of HTR3A protein (PMID 21808994)
